ATIC (5-aminoimidazole-4-carboxamide ribonucleotide formyltransferase/IMP cyclohydrolase)
Signalling relations curated in SPIKE. Organism: Homo sapiens.

Interacts with: CDK2 (Y2H) [PMID 17145710]; SNRPA (Y2H) [PMID 17145710, 17353931]; HNRNPDL (Y2H) [PMID 17145710, 17353931]; NME2 (Y2H) [PMID 17145710, 17353931]; TRAF6 (Y2H) [PMID 17145710, 17353931]; VHL (Y2H) [PMID 17145710]; IKBKE (Y2H) [PMID 17145710, 17353931]; NDUFAF1 (Y2H) [PMID 17145710, 17353931]; RADIL (IP) [PMID 17353931]; STOM (Y2H) [PMID 17145710, 17353931]; ELF3 (Y2H) [PMID 17145710, 17353931]; JAK1 (IP) [PMID 17353931]; ME2 (Y2H) [PMID 17145710]; PSTPIP1 (Y2H) [PMID 17145710, 17353931]